Organism: Homo sapiens
Source: Almen2009, classes

Members (4):
SCAMP1, SCAMP2, SCAMP4, SCAMP5

Category: Other;SCAMP